Category: Vesicle
Organism: Homo sapiens
Source: UniProt location, location

Members (11):
CACFD1, CAMP, CRACR2A, EPCIP, HAS2, PKD1, PKD2, RAB3IP, TRAPPC14, TRAPPC4, WDR54